# malonyl-CoA:malonyl-CoA malonyltransferase [(R)-atrochrysone-carboxylate-forming]
KEGG reaction R13618

Equation:
Acyl-carrier protein + 8 Malonyl-CoA <=> (3R)-Atrochrysone-2-carbonyl-[acyl-carrier protein] + 8 CO2 + 2 H2O + 8 CoA

Enzymes:
atrochrysone-2-carbonyl-[acyl-carrier protein] synthase (EC 2.3.1.336)
